L-alanine biosynthesis III

Organism: Arabidopsis thaliana
Source: AraCyc 15.0

Reaction steps:
1. an [L-cysteine desulfurase]-L-cysteine + L-cysteine => an [L-cysteine desulfurase]-S-sulfanyl-L-cysteine + L-alanine (EC 2.8.1.7; RXN0-308)
   enzyme: cysteine desulfurase, encoded by AT1G51310.1; evidence: computational
   enzyme: cysteine desulfurase, encoded by NFS2 (AT1G08490.1); Km L-cysteine 110 µM; located in chloroplast; evidence: experimental, PMID 12033984, 12427997, 16437155, 17372218
   enzyme: cysteine desulfurase, encoded by NFS1 (AT5G65720.1); evidence: experimental, PMID 16437155, 11158531, 17372218

Genes (3): AT1G51310, CPNIFS, NFS1

Identifier: PWY0-1021
Pathway class: L-alanine Biosynthesis
Linked pathways: L-alanine -> biotin biosynthesis from 8-amino-7-oxononanoate I -> L-alanine degradation III; L-cysteine -> L-cysteine biosynthesis I
Evidence: author statement, experimental
References: PMID 15951221, 11578927, 12033984, 12427997, 11158531, 16437155, 17372218

Summary:
General background: The formation of alanine, one of the most abundant amino acids in plants can be synthesized in plants via two pathways; the formation of alanine from pyruvate (see L-alanine biosynthesis II) and the usage of L-cysteine as a substrate to produce L-alanine and elemental sulfur (this pathway). The enzyme catalyzing the latter, i.e. cysteine desulfurases are essential enzymes which have been found to be required in all living organisms for the synthesis of iron-sulfur (Fe-S) clusters (for review see [PMID 15951221]). 

Beside the formation of those Fe-S clusters the cysteine desulfurases are involved in a number of more unspecific functions through their sulfur transferase activity. Most notably is their involvement in the PWY-5354-ARA and superpathway of thiamine diphosphate biosynthesis I which constitute cofactors essential for numerous reactions in plants (e.g. [PMID 11578927] as well as their participation in photosynthetic processes 

About the pathway: Arabidopsis thaliana contains two cysteine desulfurases located in mitochondria and chloroplasts. The plastidic cysteine desulfurase, i.e. NFS2 (AT1G08490) has been investigated in some detail revealing the involvement of the enzyme in Fe-S cluster biosynthesis and/or Selenium metabolism [PMID 12033984] [PMID 12427997]. The mitochondrial form of cysteine desulfurase, i.e. NFS1 (AT5G65720) has been discussed as a proof for the existence of a conserved Fe/S-cluster biosynthesis in mitochondria which is probably linked to intracellular iron homeostasis [PMID 11158531].

Proteins involved in the sulfur (SUF) protein-mediated Fe-S cluster biogenesis such as AtSufE have been shown to induce both the mitochondrial and the plastidic form of cysteine desulfursase [PMID 16437155]. Silencing of the plastidic cysteine desulfurase did not influence the mitochondrial form corroborating the finding that mitochondria and chloroplasts have separate, crucial cysteine desulfurases and Fe-S cluster assembly mechanisms [PMID 17372218].
